RHEA:83379: (3S)-hydroxy-(7Z)-octadecenoyl-CoA + NAD(+) = 3-oxo-(7Z)-octadecenoyl-CoA + NADH + H(+)

Left side:
- (3S)-hydroxy-(7Z)-octadecenoyl-CoA [(3S)-hydroxy-(7Z)-octadec-7-enoyl-CoA(4−)]: CHEBI:232900; formula C39H64N7O18P3S, charge -4; SMILES CCCCCCCCCC/C=C\CCC[C@H](O)CC(=O)SCCNC(=O)CCNC(=O)[C@H](O)C(C)(C)COP(=O)([O-])OP(=O)([O-])OC[C@H]1O[C@@H](n2cnc3c(N)ncnc32)[C@H](O)[C@@H]1OP(=O)([O-])[O-]
- NAD(+) [NAD(1−)]: CHEBI:57540; formula C21H26N7O14P2, charge -1; SMILES NC(=O)c1ccc[n+]([C@@H]2O[C@H](COP(=O)([O-])OP(=O)([O-])OC[C@H]3O[C@@H](n4cnc5c(N)ncnc54)[C@H](O)[C@@H]3O)[C@@H](O)[C@H]2O)c1
Right side:
- 3-oxo-(7Z)-octadecenoyl-CoA [3-oxo-(7Z)-octadec-7-enoyl-CoA(4−)]: CHEBI:232901; formula C39H62N7O18P3S, charge -4; SMILES CCCCCCCCCC/C=C\CCCC(=O)CC(=O)SCCNC(=O)CCNC(=O)[C@H](O)C(C)(C)COP(=O)([O-])OP(=O)([O-])OC[C@H]1O[C@@H](n2cnc3c(N)ncnc32)[C@H](O)[C@@H]1OP(=O)([O-])[O-]
- NADH [NADH(2−)]: CHEBI:57945; formula C21H27N7O14P2, charge -2; SMILES NC(=O)C1=CN([C@@H]2O[C@H](COP(=O)([O-])OP(=O)([O-])OC[C@H]3O[C@@H](n4cnc5c(N)ncnc54)[C@H](O)[C@@H]3O)[C@@H](O)[C@H]2O)C=CC1
- H(+) [hydron]: CHEBI:15378; formula H, charge 1; SMILES [H+]
Reaction SMILES (left to right): CCCCCCCCCC/C=C\CCC[C@H](O)CC(=O)SCCNC(=O)CCNC(=O)[C@H](O)C(C)(C)COP(=O)([O-])OP(=O)([O-])OC[C@H]1O[C@@H](N2C=NC3=C2N=CN=C3N)[C@H](O)[C@@H]1OP(=O)([O-])[O-].NC(=O)C1=CC=C[N+]([C@@H]2O[C@H](COP(=O)([O-])OP(=O)([O-])OC[C@H]3O[C@@H](N4C=NC5=C4N=CN=C5N)[C@H](O)[C@@H]3O)[C@@H](O)[C@H]2O)=C1>>CCCCCCCCCC/C=C\CCCC(=O)CC(=O)SCCNC(=O)CCNC(=O)[C@H](O)C(C)(C)COP(=O)([O-])OP(=O)([O-])OC[C@H]1O[C@@H](N2C=NC3=C2N=CN=C3N)[C@H](O)[C@@H]1OP(=O)([O-])[O-].NC(=O)C1=CN([C@@H]2O[C@H](COP(=O)([O-])OP(=O)([O-])OC[C@H]3O[C@@H](N4C=NC5=C4N=CN=C5N)[C@H](O)[C@@H]3O)[C@@H](O)[C@H]2O)C=CC1.[H+]
Status: preliminary, chemically balanced.
Gene Ontology function: GO:0016509 long-chain (3S)-3-hydroxyacyl-CoA dehydrogenase (NAD+) activity
Comment: Inferred from experimental evidence in parent RHEA:52656.
Specific form of: a long-chain (3S)-3-hydroxy fatty acyl-CoA + NAD(+) = a long-chain 3-oxo-fatty acyl-CoA + NADH + H(+) (RHEA:52656)

Enzymes curated in Swiss-Prot (4 proteins, 4 organisms):
- Homo sapiens (Human): HADHA, Trifunctional enzyme subunit alpha, mitochondrial (P40939; physiological direction left-to-right; curator inference; PMID:1550553, PMID:38372965, PMID:8163672, PMID:8651282)
- Mus musculus (Mouse): Hadha, Trifunctional enzyme subunit alpha, mitochondrial (Q8BMS1; physiological direction left-to-right; by similarity)
- Rattus norvegicus (Rat): Hadha, Trifunctional enzyme subunit alpha, mitochondrial (Q64428; physiological direction left-to-right; by similarity)
- Sus scrofa (Pig): HADHA, Trifunctional enzyme subunit alpha, mitochondrial (Q29554; physiological direction left-to-right; by similarity)

Literature: PMID:26474213
